PSB603
Type: synthetic organic

Targets:
1. A1 receptor [Adora1] (antagonist, selective; pKi 5.0; rat; PMID 19569717)
2. A1 receptor [ADORA1] (antagonist, selective; pKi 5.0; human; PMID 19569717)
3. A2A receptor [ADORA2A] (antagonist, selective; pKi 5.0; human; PMID 19569717)
4. A2A receptor [Adora2a] (antagonist, selective; pKi 5.0; rat; PMID 19569717)
5. A2B receptor [ADORA2B] (antagonist, selective; pKd 9.4; human; PMID 19569717)
6. A2B receptor [Adora2b] (antagonist, selective; pKd 9.4; mouse; PMID 19569717)
7. A2B receptor [ADORA2B] (antagonist, selective; pKi 9.3; human; PMID 19569717)
8. A3 receptor [ADORA3] (antagonist, selective; pKi 5.0; human; PMID 19569717)